Suppression of Antigen Presentation by IL-10
PMC4444374

Possible Homo sapiens genes, matched automatically to the figure's text: MYD88, SOCS1, IRAK1, TBK1, IRF3, DUSP1, TLR4
